aromatic amino acid synthesis in an organism that the file does not name
Subsystem of OptFlux repository model iSR432, a genome-scale metabolic model of an organism that the file does not name. It holds 10 reactions.

- Chorismate + gln-L → Anthranilate + glu-L + H+ + Pyruvate in the cytosol. anthranilatesynthase (EC 4.1.3.27), no gene assigned.
- Anthranilate + 5-Phospho-alpha-D-ribose 1-diphosphate → Diphosphate + N-(5-Phospho-D-ribosyl)anthranilate in the cytosol. anthranilatephosphoribosyltransferase (EC 2.4.2.18), no gene assigned.
- N-(5-Phospho-D-ribosyl)anthranilate ⇌ 1-(2-Carboxyphenylamino)-1-deoxy-D-ribulose 5-phosphate in the cytosol. phosphoribosylanthranilateisomerase (EC 5.3.1.24), no gene assigned.
- 1-(2-Carboxyphenylamino)-1-deoxy-D-ribulose 5-phosphate + H+ → C'-(3-Indolyl)-glycerol 3-phosphate + CO2 + H2O in the cytosol. indole-3-glycerol-phosphatesynthase (EC 4.1.1.48), no gene assigned.
- C'-(3-Indolyl)-glycerol 3-phosphate + ser-L → Glyceraldehyde 3-phosphate + H2O + trp-L in the cytosol. tryptophansynthase(indoleglycerolphosphate) (EC 4.2.1.20), no gene assigned.
- 2-Oxoglutarate + tyr-L ⇌ 3-(4-Hydroxyphenyl)pyruvate + glu-L in the cytosol. tyrosinetransaminase (EC 2.6.1.1, 2.6.1.9), no gene assigned.
- 2-Oxoglutarate + phe-L ⇌ glu-L + Phenylpyruvate in the cytosol. phenylalaninetransaminase (EC 2.6.1.1), no gene assigned.
- Chorismate → Prephenate in the cytosol. chorismatemutase (EC 5.4.99.5), no gene assigned.
- H+ + Prephenate → CO2 + H2O + Phenylpyruvate in the cytosol. prephenatedehydratase (EC 4.2.1.51), no gene assigned.
- NAD+ + Prephenate → 3-(4-Hydroxyphenyl)pyruvate + CO2 + NADH in the cytosol. prephenatedehydrogenase (EC 1.3.1.12), no gene assigned.